Relations of Homo sapiens SEPTIN5 in PhosphoSitePlus, through Pathway Commons

SEPTIN5 has its phosphorylation controlled by CDK5 [PMID 17224448, 22424773, 23749302, 24719451, 25850435, 27251275].